The V-type ATPase assembly factor, ATP6AP1 (ATP6AP1) Family (TC 8.A.107)

Transporter Classification Database family. Class 8: Accessory Factors Involved in Transport; subclass 8.A: Auxiliary transport proteins.

The V-type ATPase assembly factor, ATP6AP1 (ATP6AP1) Family Atp6ap1b functions to localize the V-ATPase to the plasma membrane where it regulates proton flux and cytoplasmic pH in humans and zebrafish (Gokey et al. 2015). It forms a complex with ATP6AP2 which serves the same function (Guida et al. 2018). It has been given the designation of the Vacuolar ATP synthase subunit S1 (ATP6S1) family in the conserved domain database, CDD.